IGDCC4
Organism: Homo sapiens
Protein name: Immunoglobulin superfamily DCC subclass member 4

Receptors in cell-cell communication lists:
1. PLB1 (Phospholipase B1, membrane-associated): listed by Cellinker (via LIANA)